Relations of Homo sapiens ERCC5 in Comparative Toxicogenomics Database, through Pathway Commons
This database curates links between chemicals and genes. Its gene-to-gene pairs are inferred by rule, often only because both genes are linked to the same chemical, so the cited papers may not show a direct effect.

ERCC5 changes the state of H2AX [PMID 21875941].
ERCC5 controls consumption of Lasiocarpine [PMID 21875941]; aflatoxin B1 [PMID 21875941].
ERCC5 has its expression controlled by NOG [PMID 27188386]; PPP1R15A [PMID 26338418].
ERCC5 has its state changed by CXCL8 [PMID 25435355, 28238931]; HSPA1A [PMID 25435355, 31730894].
ERCC5 is affected by 4-hydroxynon-2-enal [PMID 12419474]; Arsenic [PMID 11134558]; FR900359 [PMID 37730182]; Glyphosate [PMID 31295307]; N(alpha)-methyl-L-tryptophan [PMID 31054353]; Resveratrol [PMID 23557933]; Y-27632 [PMID 20878077]; acetylsalicylic acid [PMID 11906190]; aflatoxin B1 [PMID 30157460]; benzo[a]pyrene [PMID 14625279, 19748547, 19770486, 21715664, 22228805, 25435355 and 2 more]; benzo[a]pyrene diol epoxide I [PMID 26238291, 27694624]; benzo[e]pyrene [PMID 30157460]; bisphenol A [PMID 24901218]; cadmium dichloride [PMID 12634122, 26525392]; caffeine [PMID 35688186]; copper(II) sulfate [PMID 19549813]; coumarin [PMID 35688186]; diazinon [PMID 16539210]; dichromium trioxide [PMID 12634122]; dorsomorphin [PMID 27188386]; fluvastatin [PMID 16996129]; glycidyl methacrylate [PMID 36641056]; hydrogen peroxide [PMID 18951874]; lead diacetate [PMID 12634122]; methapyrilene [PMID 30157460].
ERCC5 is affected by methyl methanesulfonate [PMID 23649840]; phenethyl isothiocyanate [PMID 20442190]; quercetin [PMID 21632981]; sodium arsenite [PMID 12634122]; sulforaphane [PMID 20442190]; sulindac [PMID 11906190]; temozolomide [PMID 31758290]; tert-butyl hydroperoxide [PMID 12419474]; theophylline [PMID 18951874]; titanium dioxide [PMID 34973136]; valproic acid [PMID 25979313, 26272509, 27188386]; zoledronic acid [PMID 16996129].